# adapalene
Type: synthetic organic, approved drug

Targets:
Retinoic acid receptor-α [RARA] (agonist; pKi 6.0; human; PMID 8544175)
Retinoic acid receptor-β [RARB] (agonist, family selective; pKi 7.5; human; PMID 8544175)
Retinoic acid receptor-γ [RARG] (agonist, family selective; pKi 6.9; human; PMID 8544175)